The Uncharacterized Archaeal/Bacterial Protein 12 (UABP12) Family (TC 9.B.279)

Transporter Classification Database family. Class 9: Incompletely Characterized Transport Systems; subclass 9.B: Putative transport proteins.

9.B.179. The Uncharacterized Archaeal/Bacterial Protein 12 (UABP12) Family

This family includes a number of related archaeal proteins with 7 TMSs that may be distantly related to bacterial proteins with either 7 or 8 TMSs. Some of the latter have the transmembrane domain N-terminal with a C-terminal hydrophilic domain.